CREB5: innate immunity interactions
Curated in InnateDB. Organism: Homo sapiens.

- TRIM23 interacts with CREB5 (physical association). two hybrid, PMID 25416956